SIGLEC10: innate immunity interactions
Curated in InnateDB. Organism: Homo sapiens.

CD24P4 interacts with SIGLEC10 (physical association). coimmunoprecipitation, fibroblast, kidney, PMID 19264983
PTPN11 interacts with SIGLEC10 (physical association). pull down, T cell, T-lymphocyte cell line, PMID 11733002; anti tag coimmunoprecipitation, epithelial cell, embryonic kidney cell line, PMID 11328818
PTPN6 interacts with SIGLEC10 (physical association). two hybrid, PMID 12163025; anti bait coimmunoprecipitation, fibroblast, kidney, PMID 12163025; pull down, T cell, T-lymphocyte cell line, PMID 11733002; two hybrid, PMID 11328818; anti bait coimmunoprecipitation, epithelial cell, embryonic kidney cell line, PMID 11328818
SIGLEC10 interacts with Cd24a (physical association). coimmunoprecipitation, spleen, PMID 19264983
SIGLEC10 interacts with Hmgb1 (physical association; Hmgb1 dna). coimmunoprecipitation, spleen, PMID 19264983